Iprodione: biotransformation pathway (enviPath, EAWAG-SOIL)

Under dark aerobic conditions, degradation of iprodione proceeds primarily via opening of the hydantoin ring to form the major metabolite carboxylic acid RP 35606 (max. 25.5% AR after 7 days). This compound can re-cyclize to the rearrangement metabolite RP 30228 (max. 29.5% AR after 30 days) or form the carbamoyl urea RP 36221 (max. 12.7% AR after 100 days). Iprodione was moderately fast degraded in soil under aerobic conditions, with an aerobic half-life between 6 and 90 days. Subsequent degradation leads to RP 32596 (max. 12.6% AR after 120 days) which is ultimately mineralized to CO2 or incorporated into bound residues. A minor degradation pathway for iprodione includes the formation of RP 25040 (max. 7.8% after 30 days) which is also be subject of further degradation. Non-extractable residues reach a maximum of 40.4-67.9% AR after 120 days. Characterisation of the non-extractable radioactive residues revealed that the major portion of radioactivity was tightly bound to the soil matrix or part of the humid acid fraction. Mineralization is low (0.6-1.9% AR after 120 days). There was some evidence that degradation of iprodione is pH dependant. The limit of pH 5.9 is considered as suitable by RMS.